Organism: Aquifex aeolicus (strain VF5)

Sub-pathway: ppGpp from GDP
Step 1 of 1: Guanosine-3',5'-bis(diphosphate) 3'-pyrophosphohydrolase, gene spoT (aq_844), UniProt O67012, EC 3.1.7.2
  guanosine 3',5'-bis(diphosphate) + H2O = GDP + diphosphate + H(+) [RHEA:14253]
  Cofactors: Mn(2+)

Pathway: ppGpp biosynthesis (purine metabolism) in Aquifex aeolicus (strain VF5).
